# Heterotaxy, Visceral, 5, Autosomal
Organism: Homo sapiens
Source: DisGeNet, disease

Members (2):
- NODAL, ZIC3